A KEGG ortholog group

[Pathways]
* Adherens junction (map04520)
* Insulin signaling pathway (map04910)
* Insulin resistance (map04931)
* Chemical carcinogenesis - reactive oxygen species (map05208)

[Functional classification]
* KEGG Orthology (KO) > Brite Hierarchies > Protein families: metabolism > Protein phosphatases and associated proteins
* Enzymes > 3. Hydrolases > 3.1  Acting on ester bonds > 3.1.3  Phosphoric-monoester hydrolases > 3.1.3.48  protein-tyrosine-phosphatase
* Protein phosphatases and associated proteins > Protein tyrosine phosphatases (PTPs) > Class I PTPs (Classical) > Non-receptor PTPs

The ortholog described above: tyrosine-protein phosphatase non-receptor type 1
KEGG ortholog K05696
Symbol: PTPN1, PTP1B
EC: 3.1.3.48

[Genes in model organisms]
* Homo sapiens (human): PTPN1
* Mus musculus (house mouse): Ptpn1
* Drosophila melanogaster (fruit fly): Ptp61F
* Rattus norvegicus (rat): Ptpn1
* Danio rerio (zebrafish): ptpn1

[Cross-references]
* GO: 0004725

[References]
* Sangwan V et al. Regulation of the Met receptor-tyrosine kinase by the protein-tyrosine phosphatase 1B and T-cell phosphatase. J Biol Chem 283:34374-83 (2008) doi:10.1074/jbc.M805916200
* Chernoff J et al. Cloning of a cDNA for a major human protein-tyrosine-phosphatase. Proc Natl Acad Sci U S A 87:2735-9 (1990) PMID:2157211
